One subsystem of González-Domenech2012_MetabolicNetwork_iCG238 (BioModels MODEL1110130000), a genome-scale metabolic model of Blattabacterium cuenoti: 13 reactions and 12 genes.

reaction | equation | compartment | EC | gene rule | PMID
acetylornithine transaminase | N2-Acetyl-L-ornithine_C7H14N2O3 + 2-Oxoglutarate <-> N-Acetyl-L-glutamate 5-semialdehyde_C7H10NO4 + L-Glutamate_C5H8NO4 | cytosol | 2.6.1.11 | (BLBBGE_315) or (BLBBGE_623) | -
N-acetyl-g-glutamyl-phosphate reductase | N-Acetyl-L-glutamate 5-semialdehyde_C7H10NO4 + Nicotinamide adenine dinucleotide phosphate_C21H25N7O17P3 + Phosphate_HO4P <-> N-Acetyl-L-glutamyl 5-phosphate_C7H9NO8P + H+_H + Nicotinamide adenine dinucleotide phosphate - reduced_C21H26N7O17P3 | cytosol | 1.2.1.38 | BLBBGE_314 | -
arginine decarboxylase | L-Arginine_C6H15N4O2 + H+_H -> Agmatine_C5H16N4 + CO2_CO2 | cytosol | 4.1.1.19 | BLBBGE_060 | -
agmatinase | Agmatine_C5H16N4 + H2O_H2O -> Putrescine_C4H14N2 + Urea_CH4N2O | cytosol | 3.5.3.11 | BLBBGE_059 | -
N-acetylornithine deacetylase | N-Acetyl-L-glutamate 5-semialdehyde_C7H10NO4 + H2O_H2O -> Acetate_C2H3O2 + L-Glutamate 5-semialdehyde_C5H9NO3 | cytosol | - | BLBBGE_320 | -
L-glutamate 5-semialdehyde dehydratase (spontaneous) | L-Glutamate 5-semialdehyde_C5H9NO3 -> 1-Pyrroline-5-carboxylate + H+_H + H2O_H2O | cytosol | - | - | -
acetylornithine deacetylase | N2-Acetyl-L-ornithine_C7H14N2O3 + H2O_H2O -> Acetate_C2H3O2 + Ornithine_C5H13N2O2 | cytosol | 3.5.1.16 | BLBBGE_320 | -
ornithine carbamoyltransferase | Carbamoyl phosphate_CH2NO5P + Ornithine_C5H13N2O2 -> L-Citrulline_C6H13N3O3 + H+_H + Phosphate_HO4P | cytosol | 2.1.3.3 | BLBBGE_318 | -
argininosuccinate synthase | L-Aspartate_C4H6NO4 + ATP_C10H12N5O13P3 + L-Citrulline_C6H13N3O3 -> AMP_C10H12N5O7P + N(omega)-(L-Arginino)succinate_C10H17N4O6 + H+_H + Diphosphate_HO7P2 | cytosol | 6.3.4.5 | BLBBGE_313 | -
argininosuccinate lyase | N(omega)-(L-Arginino)succinate_C10H17N4O6 -> L-Arginine_C6H15N4O2 + Fumarate_C4H2O4 | cytosol | 4.3.2.1 | BLBBGE_364 | -
carbamoyl-phosphate synthase (glutamine-hydrolysing) | 2 ATP_C10H12N5O13P3 + L-Glutamine_C5H10N2O3 + H2O_H2O + Bicarbonate_CHO3 -> 2 ADP_C10H12N5O10P2 + Carbamoyl phosphate_CH2NO5P + L-Glutamate_C5H8NO4 + 2 H+_H + Phosphate_HO4P | cytosol | 6.3.5.5 | BLBBGE_316 and BLBBGE_317 | -
N-acetylglutamate synthase | Acetyl-CoA_C23H34N7O17P3S + L-Glutamate_C5H8NO4 -> N-Acetyl-L-glutamate_C7H9NO5 + Coenzyme A_C21H32N7O16P3S + H+_H | cytosol | 2.3.1.1 | - | -
acetylglutamate kinase | N-Acetyl-L-glutamate_C7H9NO5 + ATP_C10H12N5O13P3 -> N-Acetyl-L-glutamyl 5-phosphate_C7H9NO8P + ADP_C10H12N5O10P2 | cytosol | 2.7.2.8 | BLBBGE_319 | -

Genes: BLBBGE_319, BLBBGE_320, BLBBGE_315, BLBBGE_623, BLBBGE_059, BLBBGE_314, BLBBGE_060, BLBBGE_364, BLBBGE_313, BLBBGE_316, BLBBGE_317, BLBBGE_318

Subsystem: Arginine and Proline Metabolism